Curated chemical-gene interactions, Comparative Toxicogenomics Database
Organism: Xenopus laevis

The compound results in increased phosphorylation of protein:
- EIF2S1, EIF4E (PMID 10477262)

The compound results in increased activity of protein:
- HSF1 (PMID 9551088)

Interactions in context:
- the compound promotes the reaction [EIF4E protein binds to EIF4G1.S protein] (PMID 10477262)
- SB 203580 inhibits the reaction [the compound promotes the reaction [EIF4E protein binds to EIF4G1.S protein]] (PMID 10477262)
- SB 203580 inhibits the reaction [the compound results in increased phosphorylation of EIF4E protein] (PMID 10477262)
- Sirolimus inhibits the reaction [the compound promotes the reaction [EIF4E protein binds to EIF4G1.S protein]] (PMID 10477262)
- Sirolimus inhibits the reaction [the compound results in increased phosphorylation of EIF4E protein] (PMID 10477262)

Compound: arsenite (MeSH C015001)
